Curated chemical-gene interactions, Comparative Toxicogenomics Database
Organism: Homo sapiens

The compound results in increased expression of mRNA:
- ATF3, CXCL8, GCLM (PMID 27965148)

Effects on cell and tissue processes:
- the compound results in increased positive regulation of cell death, in THP-1 Cells (PMID 29540657)

Compound: n-butyl glycidyl ether (MeSH C022794)
